EC 3.6.4.9: chaperonin ATPase (BRENDA)
Reaction: ATP + H2O = ADP + phosphate
Class: Hydrolases > Acting on acid anhydrides > Acting on acid anhydrides to facilitate cellular and subcellular movement
Synonyms: alpha chaparonin, ApcpnA, archael group II chaperonin, archaeosome, bacterial chaperonin, bacteriophage-version of GroES, CCT, CCT1, CCT2, CCT3, chaperonin, chaperonin 10, chaperonin 60.2, chaperonin alpha subunit, chaperonin ATPase, chaperonin beta subunit, chaperonin CCT, chaperonin complex TRiC, chaperonin containing T-complex polypeptide 1, chaperonin containing TCP1, chaperonin GroEL, chaperonin GroEL/ES, chaperonin TF55, chaperonin-containing TCP-1, co-chaperonin GroES, CPN, CPN10, Cpn60-1, Cpn60-2, Cpn60-3, CPN60.2, gp23, gp31, GroEl, GroEL ATPase, GroEL chaperonin, GroEL-GroES, GroEL-GroES complex, GroEL-GroES-ADP homolog, GroEL/GroES, GroEL/GroES chaperonin system, GroELx, GroES, group I chaperonin, group II chaperonin, heat shock protein 10, heat shock protein 60, heat shock protein chaperonin 60.2, HSP10, Hsp60, Hsp65, Hsp90a, major viral capsid protein, MG GroEL, Mja-cpn, Mm-cpn, Pf Cpn, PfCPN, Pfu-cpn, Pho-cpn, SR1-GroEL, Ta-cpn alpha, Ta-cpn alpha1, Ta-cpn beta1, Tac-cpn, TCP-1 chaperonin complex, TCP1-ringcomplex, TF55, thermosome, TriC